MNXR196104: R07981

Reaction: 1,3,7-Trimethyluric acid (MNXM1368926) + O2 (MNXM735438) + 2 H2O (WATER) = CO2 (MNXM13) + S-(+)-3,6,8-trimethylallantoin (MNXM6778) + H2O2 (MNXM732620)
Mass and charge balanced.
Compounds:
- 1,3,7-Trimethyluric acid (MNXM1368926; seedM:cpd15077), C8H10N4O3, charge 0, SMILES CN1C(=O)N(C)C(O)=C2C1=NC(=O)N2C
- O2 (MNXM735438; chebi:15379), O2, charge 0, SMILES O=O
- H2O (WATER; mnx:WATER), H2O, charge 0, SMILES [H]O[H]
- CO2 (MNXM13; chebi:16526), CO2, charge 0, SMILES O=C=O
- S-(+)-3,6,8-trimethylallantoin (MNXM6778; metacycM:CPD-16699), C7H12N4O3, charge 0, SMILES CNC(=O)N(C)[C@@H]1NC(=O)N(C)C1=O
- H2O2 (MNXM732620; chebi:16240), H2O2, charge 0, SMILES [H]OO[H]
EC numbers: 1.7.3.3 (factor independent urate hydroxylase)

The same reaction in each source database:
- ModelSEED rxn15710 (R07981): 2 H2O + O2 + 1,3,7-Trimethyluric acid = CO2 + H2O2 + 3,6,8-Trimethylallantoin
